Ndufb11 (MGI:MGI:1349919)
GO-CAM causal activity model. Organism: Mus musculus.

Annotated activities:
- Ndufb11 has no recorded molecular function [no data found: GO_REF:0000015]
Other statements:
- Ndufb11 (located in mitochondrion (part of brain)) [high throughput direct assay: PMID 14651853]
- Ndufb11 (located in mitochondrion (part of heart)) [high throughput direct assay: PMID 14651853]
- Ndufb11 (located in mitochondrion (part of liver)) [high throughput direct assay: PMID 14651853]
- Ndufb11 (located in mitochondrion (part of metanephros)) [high throughput direct assay: PMID 14651853]
- Ndufb11 (located in mitochondrion) [high throughput direct assay: PMID 18614015]